fatty acid alpha-dioxygenase
Rhea reaction RHEA:63864

Enzyme classification: EC 1.13.11.92, fatty acid alpha-dioxygenase
Equation: octadecanoate + O2 = (2R)-2-hydroperoxyoctadecanoate
Participants:
- octadecanoate: CHEBI:25629; formula C18H35O2, charge -1; SMILES CCCCCCCCCCCCCCCCCC(=O)[O-]
- O2 [dioxygen]: CHEBI:15379; formula O2, charge 0; SMILES O=O
- (2R)-2-hydroperoxyoctadecanoate: CHEBI:149622; formula C18H35O4, charge -1; SMILES CCCCCCCCCCCCCCCC[C@@H](OO)C(=O)[O-]
Reaction SMILES (left to right): CCCCCCCCCCCCCCCCCC(=O)[O-].O=O>>CCCCCCCCCCCCCCCC[C@@H](OO)C(=O)[O-]
Status: approved, chemically balanced.
Gene Ontology function: GO:0102672 fatty acid alpha-dioxygenase activity
Specific form of: a 1,2-saturated fatty acid + O2 = a (2R)-2-hydroperoxy fatty acid (RHEA:63508)

Enzymes curated in Swiss-Prot (1 proteins, 1 organisms):
- Oryza sativa subsp. japonica (Rice): PIOX, Alpha-dioxygenase PIOX (Q2QRV3; physiological direction left-to-right; experimental; PMID:18596034)

Literature: PMID:11909851
